MNXR158971: Isochenodeoxycholic acid transport via sodium cotransport

Reaction: Isochenodeoxycholic acid (MNXM1093225) [side 1] + 2 Na(+) (MNXM27) [side 1] = Isochenodeoxycholic acid (MNXM1093225) [side 2] + 2 Na(+) (MNXM27) [side 2]
Mass and charge balanced. Transport between compartments.
Compounds:
- Isochenodeoxycholic acid (MNXM1093225; biggM:icdchol)
- Na(+) (MNXM27; chebi:29101), Na, charge 1, SMILES [Na+]

The same reaction in each source database:
- BiGG ICDCHOLt2 (Isochenodeoxycholic acid transport via sodium cotransport): 2 Sodium [cytosol] + Isochenodeoxycholic acid; 3beta,7alpha-Dihydroxy-5beta-cholanic acid [cytosol] = 2 Sodium [extracellular] + Isochenodeoxycholic acid; 3beta,7alpha-Dihydroxy-5beta-cholanic acid [extracellular]
